Target: ZG16
Organism: Homo sapiens
Identifier: O60844
Protein name: Zymogen granule membrane protein 16

Regulation collected from pathway and interaction resources:
Binding partners, no direction known: SGTA [HuRI, IntAct, SPIKE; PMID 16189514, 25416956, 32296183]; UBQLN1 [HuRI, IntAct; PMID 16713569, 25416956, 32296183]

Intercellular roles and location: ecm, extracellular, intracellular, secreted